MNXR161014: Phospholipase A2 (16:0/18:2(9Z,12Z)) (phosphatidylethanolamine)

Reaction: Phosphatidylethanolamine(16:0/18:2(9Z,12Z)) + H2O = (9Z,12Z)-octadecadienoate + 1-hexadecanoyl-sn-glycero-3-phosphoethanolamine
Not balanced or not checked.
Compounds:
- Phosphatidylethanolamine(16:0/18:2(9Z,12Z)) (MNXM1093849; biggM:pe160182n6)
- H2O (WATER; mnx:WATER), H2O, charge 0, SMILES [H]O[H]
- (9Z,12Z)-octadecadienoate (MNXM1108069; chebi:30245), C18H31O2, charge -1, SMILES CCCCC/C=C\C/C=C\CCCCCCCC(=O)[O-]
- 1-hexadecanoyl-sn-glycero-3-phosphoethanolamine (MNXM32511; chebi:73004), C21H44NO7P, charge 0, SMILES CCCCCCCCCCCCCCCC(=O)OC[C@@H](O)COP(=O)([O-])OCC[NH3+]

The same reaction in each source database:
- BiGG PLA2PE_PALM_LNA_c (Phospholipase A2 (16:0/18:2(9Z,12Z)) (phosphatidylethanolamine)): H+ + Linoleic acid (all cis C18:2) n-6 + 1-Acyl-sn-glycero-3-phosphoethanolamine (n-C16:0) = H2O H2O + Phosphatidylethanolamine(16:0/18:2(9Z,12Z))
